Ryanodine receptor 2 (gene RYR2, UniProt Q92736, HMDBP07975, locus 1q43); also called Cardiac muscle ryanodine receptor-calcium release channel, Cardiac muscle-type ryanodine receptor, RYR-2, RyR2, hRYR-2

Organism: Homo sapiens
Location: Membrane; Multi-pass membrane protein (Probable)
General function: Involved in calcium channel activity
Specific function: Communication between transverse-tubules and sarcoplasmic reticulum. Contraction of cardiac muscle is triggered by release of calcium ions from SR following depolarization of T- tubules
Domains: MIR (PF02815), Ion_trans (PF00520), Ins145_P3_rec (PF08709), RIH_assoc (PF08454), RYDR_ITPR (PF01365), SPRY (PF00622), RR_TM4-6 (PF06459), RyR (PF02026)

Associated metabolites:
Calcium; Magnesium

Pathways:
Acebutolol Action Pathway (SMP00296); Alprenolol Action Pathway (SMP00297); Amiodarone Action Pathway (SMP00665); Amlodipine Action Pathway (SMP00376); Arbutamine Action Pathway (SMP00664); Atenolol Action Pathway (SMP00298); Betaxolol Action Pathway (SMP00299); Bevantolol Action Pathway (SMP00668); Bisoprolol Action Pathway (SMP00300); Bopindolol Action Pathway (SMP00657); Bupranolol Action Pathway (SMP00670); Carteolol Action Pathway (SMP00658); Carvedilol Action Pathway (SMP00367); Diltiazem Action Pathway (SMP00359); Disopyramide Action Pathway (SMP00325); Dobutamine Action Pathway (SMP00662); Epinephrine Action Pathway (SMP00661); Esmolol Action Pathway (SMP00301); Felodipine Action Pathway (SMP00377); Flecainide Action Pathway (SMP00331); Fosphenytoin (Antiarrhythmic) Action Pathway (SMP00326); Ibutilide Action Pathway (SMP00332); Isoprenaline Action Pathway (SMP00663); Isradipine Action Pathway (SMP00378); Labetalol Action Pathway (SMP00368); Levobunolol Action Pathway (SMP00666); Lidocaine (Antiarrhythmic) Action Pathway (SMP00328); Metipranolol Action Pathway (SMP00667); Metoprolol Action Pathway (SMP00302); Mexiletine Action Pathway (SMP00329); Muscle/Heart Contraction (SMP00588); Nadolol Action Pathway (SMP00303); Nebivolol Action Pathway (SMP00366); Nifedipine Action Pathway (SMP00379); Nimodipine Action Pathway (SMP00380); Nisoldipine Action Pathway (SMP00381); Nitrendipine Action Pathway (SMP00382); Oxprenolol Action Pathway (SMP00304); Penbutolol Action Pathway (SMP00305); Phenytoin (Antiarrhythmic) Action Pathway (SMP00327); Pindolol Action Pathway (SMP00306); Practolol Action Pathway (SMP00669); Procainamide (Antiarrhythmic) Action Pathway (SMP00324); Propranolol Action Pathway (SMP00307); Quinidine Action Pathway (SMP00323); Sotalol Action Pathway (SMP00660); Timolol Action Pathway (SMP00659); Tocainide Action Pathway (SMP00330); Verapamil Action Pathway (SMP00375)

Gene Ontology:
Component: intrinsic to membrane; membrane part; membrane; integral to membrane; cell part
Function: transmembrane transporter activity; substrate-specific transmembrane transporter activity; ion transmembrane transporter activity; ion channel activity; cation binding; cation channel activity; ligand-gated ion channel activity; calcium channel activity; intracellular ligand-gated ion channel activity; intracellular ligand-gated calcium channel activity; ryanodine-sensitive calcium-release channel activity; ion binding; metal ion binding; binding; transporter activity; calcium ion binding
Process: cellular calcium ion homeostasis; biological regulation; di-, tri-valent inorganic cation transport; divalent metal ion transport; calcium ion transport; cellular metal ion homeostasis; transport; transmembrane transport; cellular cation homeostasis; cellular ion homeostasis; ion homeostasis; chemical homeostasis; homeostatic process; cation transport; ion transport; regulation of biological quality; establishment of localization

References:
PMID 16710414, PMID 14571276, PMID 9607712, PMID 8809036, PMID 11159936, PMID 9148749, PMID 11208676, PMID 11157710, PMID 12093772, PMID 12106942, PMID 15466642, PMID 15046072, PMID 15046073, PMID 15544015, PMID 17984046